RN7SKP56 (Homo sapiens): relations recorded in Comparative Toxicogenomics Database

RN7SKP56 is affected by Glyphosate [PMID 28711546].